KIR3DL1: pathway-derived functional interactions
Reactome functional interaction network. Organism: Homo sapiens.

- KIR3DL1 is functionally linked, without direction, to [same complex, shared input] B2M, HLA-B.